Reaction: ((STAT1_activated)(PP)) <-> STAT1 + Phosphatase (SABIO-RK)

Mus musculus: enzyme, Stat1 (P42225). Source: Control mechanism of JAK/STAT signal transduction pathway (PMID 12527385).
  ((STAT1_activated)(PP)) + ((STAT1_activated)(PP)) + STAT1_activated => STAT1 + Phosphatase; tissue liver; unimolecular rate constant 0.003 s^-1
  ((STAT1_activated)(PP)) + ((STAT1_activated)(PP)) + STAT1_activated => STAT1 + Phosphatase; tissue liver; unimolecular rate constant 0.005 s^-1